Relations of Homo sapiens SPRY3 in Comparative Toxicogenomics Database, through Pathway Commons
This database curates links between chemicals and genes. Its gene-to-gene pairs are inferred by rule, often only because both genes are linked to the same chemical, so the cited papers may not show a direct effect.

SPRY3 is affected by CGP 52608 [PMID 28238834]; aflatoxin B1 [PMID 27153756]; aristolochic acid A [PMID 33212167]; nickel sulfate [PMID 22714537]; sodium arsenite [PMID 29301061]; sunitinib [PMID 31533062]; valproic acid [PMID 29154799].
SPRY3 is in a complex with RORA.